Pathway: methylglyoxal degradation
Organism: Yersinia pestis bv. Antiqua (strain Antiqua)

Class: Secondary metabolite metabolism

Sub-pathway: (R)-lactate from methylglyoxal
Step 2 of 2: Hydroxyacylglutathione hydrolase, gene gloB (YPA_0557), UniProt Q1CAJ7, EC 3.1.2.6
  an S-(2-hydroxyacyl)glutathione + H2O = a 2-hydroxy carboxylate + glutathione + H(+) [RHEA:21864]
  Cofactors: Zn(2+)
  Function: Thiolesterase that catalyzes the hydrolysis of S-D-lactoyl-glutathione to form glutathione and D-lactic acid.
  Evidence for the pathway: by sequence model
